Ortholog: discs large protein 2
KEGG ortholog K12075
Symbol: DLG2

[Pathways]
  Hippo signaling pathway (map04390)
  Tight junction (map04530)
  Human papillomavirus infection (map05165)

[Functional classification]
  KEGG Orthology (KO) > Brite Hierarchies > Protein families: metabolism > Protein phosphatases and associated proteins
  Protein phosphatases and associated proteins > Protein serine/threonine phosphatases > Phosphoprotein phosphatases (PPPs) > Protein phosphatase-1 > PP1-interacting proteins (PIPs)

[Genes in model organisms]
  Homo sapiens (human): DLG2, DLG3
  Mus musculus (house mouse): Dlg2
  Rattus norvegicus (rat): Dlg2
  Danio rerio (zebrafish): dlg2

[References]
  Tao YX et al. Impaired NMDA receptor-mediated postsynaptic function and blunted NMDA receptor-dependent persistent pain in mice lacking postsynaptic density-93 protein. J Neurosci 23:6703-12 (2003) doi:10.1523/JNEUROSCI.23-17-06703.2003
  Kim E et al. Heteromultimerization and NMDA receptor-clustering activity of Chapsyn-110, a member of the PSD-95 family of proteins. Neuron 17:103-13 (1996) PMID:8755482
